Curated chemical-gene interactions, Comparative Toxicogenomics Database
Organism: Xenopus laevis

The compound results in decreased activity of protein:
- ALDH1A1 (PMID 16603817)

Compound: Manganese (MeSH D008345)
